Causal activity model. Organism: Danio rerio.

1. activity of itpr1b [PMID 33747042]
   is causally upstream of or within cranial skeletal system development [PMID 33747042]
Other statements:
- cranial skeletal system development
- itpr1b
- molecular_function

Gene products: itpr1b

Model: Cranial skeletal system development enabled by itpr1b Drer